A KEGG ortholog group

Reactions catalysed
  trans,trans-Farnesyl diphosphate <=> (E)-2-epi-beta-Caryophyllene + Diphosphate (R10273)

Pathways
  Sesquiterpenoid and triterpenoid biosynthesis (map00909)

This ortholog is (E)-2-epi-beta-caryophyllene synthase.
KEGG ortholog K18112
Symbol: MTPSL26
EC: 4.2.3.137
